A KEGG ortholog group

[Diseases]
Spermatogenic failure (H01282)

[Functional classification]
KEGG Orthology (KO) > Brite Hierarchies > Protein families: genetic information processing > Chromosome and associated proteins
KEGG Orthology (KO) > Brite Hierarchies > Protein families: signaling and cellular processes > Cilium and associated proteins
Chromosome and associated proteins > Eukaryotic type > Centrosome formation proteins > LINC complex
Cilium and associated proteins > Motile cilia and associated proteins > Sperm associated proteins

The ortholog described above: SUN domain-containing protein 5
KEGG ortholog K21876
Symbol: SUN5

[Genes in model organisms]
Homo sapiens (human): SUN5
Mus musculus (house mouse): Sun5
Rattus norvegicus (rat): Sun5

[References]
Jiang XZ et al. SPAG4L, a novel nuclear envelope protein involved in the meiotic stage of spermatogenesis. DNA Cell Biol 30:875-82 (2011) doi:10.1089/dna.2010.1161
